MLXIPL (MLX interacting protein-like)
Signalling relations curated in SPIKE. Organism: Homo sapiens.

Upstream: PKA catalytic subunit [cytosol] activates (+) MLXIPL by phosphorylation. In its active (unphosphorylated) form, ChREBP (Carbohydrate Response Element Binding Protein) binds so-called ChRE (Carbohydrate Response Element) DNA sequence motifs found upstream of several genes involved in glucose utilization and lipid synthesis, activating transcription of these genes.  Phosphorylation of ChREBP at threonine residue 666 by PKA (protein kinase A) blocks this binding activity, and thus has the effect of down-regulating expression of the target genes. ChREBP phosphorylation can be reversed by the action of protein phosphatase 2A (PP2A).Generated from reactome catalysis cAMP_dependent_protein_kinase_activity_of_PKA_catalytic_subunit__nucleoplasm_ and reaction Phosphorylation of ChREBP at Thr(666) by PKA [Sakiyama 2008, PMID 18606808]
Upstream: AMPK heterotrimer (inactive) activates (+) MLXIPL by phosphorylation. In the nucleus, activated AMPK phosphorylates serine residue 568 of ChREBP (Carbohydrate Response Element Binding Protein). Phosphorylated ChREBP does not bind to ChRE chromosomal DNA sequence elements and thus loses its ability to promote transcription of genes involved in glycolysis and lipogenesis.Generated from reactome catalysis AMP_activated_protein_kinase_activity_of_Activated_AMPK_heterotrimer__nucleoplasm_ and reaction Phosphorylation of ChREBP at Serine 568 by AMPK
Upstream: PKA (PRKA) inhibits (-) MLXIPL by dephosphorylation [Sakiyama 2008, PMID 18606808]
Upstream: AMPK inhibits (-) MLXIPL by phosphorylation [Kawaguchi 2002, PMID 11724780]